RHEA:81159: 3-oxopresphingofungin + NADPH + 2 H(+) = presphingofungin + NADP(+)

Left side:
- 3-oxopresphingofungin [3-oxopresphingofungin anion]: CHEBI:231804; formula C20H34NO4, charge -1; SMILES CCCCCCC/C=C/CCCC/C=C/[C@H](O)CC(=O)[C@H](N)C(=O)[O-]
- NADPH [NADPH(4−)]: CHEBI:57783; formula C21H26N7O17P3, charge -4; SMILES NC(=O)C1=CN([C@@H]2O[C@H](COP(=O)([O-])OP(=O)([O-])OC[C@H]3O[C@@H](n4cnc5c(N)ncnc54)[C@H](OP(=O)([O-])[O-])[C@@H]3O)[C@@H](O)[C@H]2O)C=CC1
- 2 x H(+) [hydron]: CHEBI:15378; formula H, charge 1; SMILES [H+]
Right side:
- presphingofungin [presphingofungin zwitterion]: CHEBI:231805; formula C20H37NO4, charge 0; SMILES CCCCCCC/C=C/CCCC/C=C/[C@H](O)C[C@H](O)[C@H]([NH3+])C(=O)[O-]
- NADP(+) [NADP(3−)]: CHEBI:58349; formula C21H25N7O17P3, charge -3; SMILES NC(=O)c1ccc[n+]([C@@H]2O[C@H](COP(=O)([O-])OP(=O)([O-])OC[C@H]3O[C@@H](n4cnc5c(N)ncnc54)[C@H](OP(=O)([O-])[O-])[C@@H]3O)[C@@H](O)[C@H]2O)c1
Reaction SMILES (left to right): CCCCCCC/C=C/CCCC/C=C/[C@H](O)CC(=O)[C@H](N)C(=O)[O-].NC(=O)C1=CN([C@@H]2O[C@H](COP(=O)([O-])OP(=O)([O-])OC[C@H]3O[C@@H](N4C=NC5=C4N=CN=C5N)[C@H](OP(=O)([O-])[O-])[C@@H]3O)[C@@H](O)[C@H]2O)C=CC1.[H+].[H+]>>CCCCCCC/C=C/CCCC/C=C/[C@H](O)C[C@H](O)[C@H]([NH3+])C(=O)[O-].NC(=O)C1=CC=C[N+]([C@@H]2O[C@H](COP(=O)([O-])OP(=O)([O-])OC[C@H]3O[C@@H](N4C=NC5=C4N=CN=C5N)[C@H](OP(=O)([O-])[O-])[C@@H]3O)[C@@H](O)[C@H]2O)=C1
Status: approved, chemically balanced.
Cross-references: MetaCyc RXN-24025

Enzymes curated in Swiss-Prot (1 proteins, 1 organisms):
- Aspergillus fumigatus (strain CBS 144.89 / FGSC A1163 / CEA10) (Neosartorya fumigata): sphF, Ketoreductase sphF (B0XZV2; physiological direction left-to-right; experimental; PMID:35023724)

Literature: PMID:35023724
